Ellis-Van Creveld Syndrome
Organism: Homo sapiens
Source: DisGeNet, disease

Members (4):
- DYNC2LI1, EVC, EVC2, GLI1